Astemizole
organism not stated, Comparative Toxicogenomics Database, MeSH D016589

Interactions in context:
- CYP3A4 protein results in increased metabolism of Astemizole (PMID 12052668)
